Ciprofloxacin Action Pathway (SMP0125316, PW126862)

Organism: Haemophilus influenzae (strain ATCC 51907 / DSM 11121 / KW20 / Rd)
Category: Metabolite Pathway / Drug Action

Description
Cipofloxacin is a second generation fluoroquinolone antibacterial active against gram-negative and gram-positive bacteria. Cipofloxacin inhibits DNA gyrase (topoisomerase II) and topoisomerase IV. These proteins prevent supercoiling in bacterial DNA. The inhibition of DNA gyrase (topoisomerase II) and topoisomerase IV causes supercoiling of the bacterial DNA. This prevents DNA replication.

Genes in the diagram
parC, parE

Compounds and other labels in the diagram
Ciprofloxacin; Daunorubicin; Inhibition; Magnesium

References
PMID 29126136, PMID 17139284, PMID 17016423, PMID 16034208, PMID 16517894, PMID 9293187, PMID 9056011